RHEA:70863: L-threonine(in) + L-glutamine(out) + Na(+)(out) = L-threonine(out) + L-glutamine(in) + Na(+)(in)

Left side:
- L-threonine [L-threonine zwitterion] (inside): CHEBI:57926; formula C4H9NO3, charge 0; SMILES C[C@@H](O)[C@H]([NH3+])C(=O)[O-]
- L-glutamine [L-glutamine zwitterion] (outside): CHEBI:58359; formula C5H10N2O3, charge 0; SMILES NC(=O)CC[C@H]([NH3+])C(=O)[O-]
- Na(+) [sodium(1+)] (outside): CHEBI:29101; formula Na, charge 1; SMILES [Na+]
Right side:
- L-threonine [L-threonine zwitterion] (outside): CHEBI:57926; formula C4H9NO3, charge 0; SMILES C[C@@H](O)[C@H]([NH3+])C(=O)[O-]
- L-glutamine [L-glutamine zwitterion] (inside): CHEBI:58359; formula C5H10N2O3, charge 0; SMILES NC(=O)CC[C@H]([NH3+])C(=O)[O-]
- Na(+) [sodium(1+)] (inside): CHEBI:29101; formula Na, charge 1; SMILES [Na+]
Reaction SMILES (left to right): C[C@@H](O)[C@H]([NH3+])C(=O)[O-].NC(=O)CC[C@H]([NH3+])C(=O)[O-].[Na+]>>C[C@@H](O)[C@H]([NH3+])C(=O)[O-].NC(=O)CC[C@H]([NH3+])C(=O)[O-].[Na+]
Status: approved, transport across a membrane, chemically balanced.

Enzymes curated in Swiss-Prot (6 proteins, 6 organisms):
- Homo sapiens (Human): SLC1A5, Neutral amino acid transporter B(0) (Q15758; experimental; PMID:23756778, PMID:26492990, PMID:29872227)
- Bos taurus (Bovine): SLC1A5, Neutral amino acid transporter B(0) (Q95JC7; by similarity)
- Macaca fascicularis (Crab-eating macaque) (Cynomolgus monkey): SLC1A5, Neutral amino acid transporter B(0) (Q4R8W8; by similarity)
- Mus musculus (Mouse): Slc1a5, Neutral amino acid transporter B(0) (P51912; by similarity)
- Oryctolagus cuniculus (Rabbit): SLC1A5, Neutral amino acid transporter B(0) (O19105; by similarity)
- Rattus norvegicus (Rat): Slc1a5, Neutral amino acid transporter B(0) (D3ZJ25; by similarity)

Literature: PMID:26492990, PMID:23756778
